A KEGG ortholog group

Pathways
  Ubiquitin mediated proteolysis (map04120)
  Human immunodeficiency virus 1 infection (map05170)

Functional classification
  KEGG Orthology (KO) > Brite Hierarchies > Protein families: genetic information processing > Ubiquitin system
  Ubiquitin system > Ubiquitin ligases (E3) > Multi subunit type E3 > Cul5 complex > Ring finger protein

The ortholog described above: RING-box protein 2
KEGG ortholog K10611
Symbol: RBX2, ROC2, RNF7

Genes in model organisms
  Homo sapiens (human): RNF7
  Mus musculus (house mouse): Rnf7
  Drosophila melanogaster (fruit fly): Roc2
  Caenorhabditis elegans (nematode): rbx-2
  Rattus norvegicus (rat): Rnf7
  Danio rerio (zebrafish): rnf7

References
  Swaroop M et al. SAG/ROC2/Rbx2/Hrt2, a component of SCF E3 ubiquitin ligase: genomic structure, a splicing variant, and two family pseudogenes. DNA Cell Biol 20:425-34 (2001) doi:10.1089/104454901750361488
  Kamura T et al. VHL-box and SOCS-box domains determine binding specificity for Cul2-Rbx1 and Cul5-Rbx2 modules of ubiquitin ligases. Genes Dev 18:3055-65 (2004) doi:10.1101/gad.1252404
  Swaroop M et al. Yeast homolog of human SAG/ROC2/Rbx2/Hrt2 is essential for cell growth, but not for germination: chip profiling implicates its role in cell cycle regulation. Oncogene 19:2855-66 (2000) doi:10.1038/sj.onc.1203635
